SynGO synapse annotation of Shank1
GO-CAM causal activity model. Organism: Mus musculus.
Rationale: Figure 2. Altered composition of PSD fractions in Shank1 mutant mice. Literal: "One-dimensional SDSPAGE (Fig. 2A) and two-dimensional gel electrophoresis (data not shown) of purified PSDs revealed no obvious change in the overall protein patterns. By immunoblotting, the Shank1-specific 1356 antibody confirmed the absence of Shank1 protein in the PSD fraction of Shank1 knock-out brains (Fig. 2B, top left). The pan-Shank 3856 antibody showed aprox 40% reduction in total Shank immunoreactivity in PSDs from Shank1-/- mice (Fig. 2B,C). Interestingly, the aprox 240 kDa Shank1 protein is more prominent in the PSD preparation compared with crude membrane extracts [compare "Shank (total)" in Figs. 1E, 2B], suggesting that Shank1 may be more highly enriched in the PSD than Shank2/3. A variety of glutamate receptors, scaffold proteins, and signaling molecules were measured by quantitative immunoblotting (Fig. 2B,C). In Shank1-mutant PSDs, there was a significant reduction of GKAP (aprox 30%). In addition, the level of Homer1b/c showed a modest but significant decrease (aprox 20%). Thus, the levels of two scaffold/adaptor proteins that bind directly to Shank were reduced in Shank1-deficient PSDs. In the same preparations, we detected no significant difference in the abundance of many other proteins that are known to be associated with synapses or the PSD, including NMDA, AMPA, and metabotropic glutamate receptors PSD-95 and GRIP (Fig. 2B,C). Also unchanged were the PSD levels of β-PIX and cortactin, actin regulatory proteins that can interact directly with Shank but that are not highly enriched in the PSD (Naisbitt et al., 1999; Park et al., 2003). Figure 3B, C. Altered immunostaining of PSD proteins in Shank1-deficient neurons Literal: "We then performed immunocytochemistry to examine the distribution of synaptic proteins in dissociated hippocampal neurons cultured from individual wild-type or Shank1-/- mouse embryos." "In line with the biochemical results, there was also a significant decrease in the density of GKAP puncta in Shank1-deficient neurons (Fig. 3B,C)." Figure 4. Smaller dendritic spines and thinner PSDs in Shank1 mutant mice. To examine the in vivo role of Shank1 in spine morphology, we performed blinded quantitative analysis of the number and size of dendritic spines in adult wild-type and Shank1-/- mice (Fig. 4A). We focused on apical dendrites of CA1 pyramidal neurons of hippocampus, where synapse morphology and plasticity have been studied extensively. Mean spine density showed a slight decrease in Shank1 knock-out mice (Fig. 4B). Cumulative frequency plots of spine length (Fig. 4C) and spine head width (Fig. 4D) revealed a highly significant shift toward smaller spine size. Although the absolute differences are small, possibly related to the presence of the remaining Shank isoforms, these data affirm that Shank1 is important for spine growth or maintenance in vivo." "We next examined the ultrastructure of synapses, analyzing thin-section electron microscopic (EM) micrographs from wild-type and Shank1-/- mouse brains (Fig. 4E). In hippocampal CA1 region, the mean PSD thickness of Shank1-/- synapses was significantly reduced relative to wild type, and cumulative frequency graphs revealed a roughly parallel shift across the range of PSD thickness (Fig. 4G). However, the cumulative frequency distribution showed that Shank1 mutant synapses suffered primarily a loss of the largest PSDs relative to wild type (Fig. 4F). Indeed, PSD length among the largest quartile of CA1 synapses measured per animal was significantly decreased in Shank1 mutants. These data suggest that although Shank1 is not required for synapse formation, it may be critical for the development and/or maintenance of the largest subset of PSDs and synapses in particular." Figure 5. Decreased synaptic strength in Shank1 mutant mice. Literal: " We investigated excitatory synaptic transmission at the Schaffer collateral/commissural-CA1 synapse in acute hippocampal slices from wild-type and Shank1-/- mice (3-5 weeks of age). First, we examined synaptic transmission in Shank1-/- mice by measuring AMPA receptor-mediated field EPSPs in the stratum radiatum using extracellular recording techniques (Fig. 5A). The input- output curve for Shank1-/- mice was significantly shifted downward compared with wild type, especially at high stimulus intensities, demonstrating that Shank1 deficiency reduces basal synaptic transmission." "we examined the amplitudes and frequencies of the AMPARmediated mEPSCs (Fig. 5B). There was no significant difference in the average mEPSC amplitude between wild-type and Shank1-/- mice. However, the frequency of the mEPSC from Shank1-/- mutants was significantly reduced, suggesting that decreased basal transmission is primarily caused by a reduction in the number of functional synapses.". Experimental description: Knock out mouse for Shank1 was used: Literal from M&M: "Generation of Shank1 knock-out mice. To construct the Shank1 targeting vector, a 14 kb EcoR1-BamH1 Shank1 genomic fragment was cloned into pBluescript II SK vector. A 2 kbBstXIHindIII fragment containing exons 14 and 15 encoding almost the entire PDZ domain was then replaced by the PGK-neo cassette in the same transcriptional orientation as Shank1."

Annotated activities:
1. structural constituent of postsynaptic density, enabled by Shank1 [cell fractionation, cell-based assay, confocal microscopy, electron microscopy, electrophysiology assay, knockout, qualitative western immunoblotting: PMID 18272690]
   occurs in: glutamatergic synapse (part of hippocampal formation) [PMID 18272690]
2. structural constituent of postsynaptic density, enabled by Shank1 [cell fractionation, cell-based assay, confocal microscopy, electron microscopy, electrophysiology assay, knockout, qualitative western immunoblotting: PMID 18272690]
   occurs in: Schaffer collateral - CA1 synapse [PMID 18272690]

Gene products: Shank1